MNXR133151: phosphite dehydrogenase

Reaction: 3 H(+) + NADPH + phosphate = NADP(+) + phosphite + H2O
Mass and charge balanced.
Compounds:
- H(+) (MNXM1; mnx:PROTON), H, charge 1, SMILES [H+]
- NADPH (MNXM738702; chebi:57783), C21H26N7O17P3, charge -4, SMILES NC(=O)C1=CN([C@@H]2O[C@H](COP(=O)([O-])OP(=O)([O-])OC[C@H]3O[C@@H](N4C=NC5=C4N=CN=C5N)[C@H](OP(=O)([O-])[O-])[C@@H]3O)[C@@H](O)[C@H]2O)C=CC1
- phosphate (MNXM9; chebi:43474), HO4P, charge -2, SMILES [H]OP(=O)([O-])[O-]
- NADP(+) (MNXM5; chebi:58349), C21H25N7O17P3, charge -3, SMILES NC(=O)C1=CC=C[N+]([C@@H]2O[C@H](COP(=O)([O-])OP(=O)([O-])OC[C@H]3O[C@@H](N4C=NC5=C4N=CN=C5N)[C@H](OP(=O)([O-])[O-])[C@@H]3O)[C@@H](O)[C@H]2O)=C1
- phosphite (MNXM731419; chebi:36361), H3O3P, charge 0, SMILES [H]OP(O[H])O[H]
- H2O (WATER; mnx:WATER), H2O, charge 0, SMILES [H]O[H]
EC numbers: 1.20.1.1 (phosphite dehydrogenase)

The same reaction in each source database:
- SABIO-RK 7047: H2O + NADP+ + Phosphonate = Phosphate + H+ + NADPH
